Reaction: Reduced acceptor + (2E)-glutaconyl-CoA = glutaryl-CoA + Acceptor
Not balanced or not checked.
Compounds:
- Reduced acceptor (MNXM1102419; keggC:C00030)
- (2E)-glutaconyl-CoA (MNXM725881; chebi:57353), C26H35N7O19P3S, charge -5, SMILES CC(C)(COP(=O)([O-])OP(=O)([O-])OC[C@H]1O[C@@H](N2C=NC3=C2N=CN=C3N)[C@H](O)[C@@H]1OP(=O)([O-])[O-])[C@@H](O)C(=O)NCCC(=O)NCCSC(=O)/C=C/CC(=O)[O-]
- glutaryl-CoA (MNXM1104451; chebi:57378), C26H37N7O19P3S, charge -5, SMILES CC(C)(COP(=O)([O-])OP(=O)([O-])OC[C@H]1O[C@@H](N2C=NC3=C2N=CN=C3N)[C@H](O)[C@@H]1OP(=O)([O-])[O-])[C@@H](O)C(=O)NCCC(=O)NCCSC(=O)CCCC(=O)[O-]
- Acceptor (MNXM8975; keggC:C00028)

The same reaction in each source database:
- KEGG: Glutaryl-CoA + Acceptor <=> Glutaconyl-1-CoA + Reduced acceptor

Names: glutaryl-CoA:(acceptor) 2,3-oxidoreductase (non-decarboxylating); glutaryl-CoA dehydrogenase (acceptor)
EC numbers: 1.3.99.32 (glutaryl-CoA dehydrogenase (acceptor))
Source identifiers: KEGG R05579
MetaNetX MNXR109695
